Caption: Using the canonical pathway from IPA depicting the ‘Role of Pattern Recognition Receptors in Recognition of Bacteria and Viruses’, expression values from RNAseq data was overlaid where red molecules indicate upregulation and green molecules indicate downregulation. Uncoloured molecules indicate no expression. Tlr1, 2 and 6 are stimulated by M.tb infection, whereas Tlr5 and 9 expression is downregulated. We included Fpr1, as it is highly stimulated upon infection with R179NT M.tb. Under infection conditions, it indirectly activates a number of proinflammatory cytokines as well as ERK1/2 and JNK. Cxcl14 was also included in the pathway as it was observed to be downregulated by M.tb infection. It has anti-microbial properties and was observed that infection by other pathogens decreases its expression. Solid lines indicate direct activation, broken lines indicate indirect activation.
Paper: The Host Response to a Clinical MDR Mycobacterial Strain Cultured in a Detergent-Free Environment: A Global Transcriptomics Approach. Gina Leisching, et al. PLoS One. 2016;11(4):e0153079. PMC4824497, F4
Pathway figure: The Host Response to a Clinical MDR Mycobacterial Strain Cultured in a Detergent-Free Environment: A Global Transcriptomics Approach
